# Rv0678 regulon

Organism: Mycobacterium tuberculosis H37Rv
Source: CoryneRegNet 7

Activated targets (11):
- Rv0678, hypothetical protein: site TCGAACGGCTCCGGGTCA, experimental (Minch et al. 2015), PMID 25581030
Operon starting at Rv0848
  - Rv0849, MFS-type transporter: site GCATTCGACGAAGT, experimental (Minch et al. 2015), PMID 25581030
- Rv0963c, hypothetical protein: site TACGCAGGGTATTGGGGAACC, experimental (Minch et al. 2015), PMID 25581030
- Rv1128c, hypothetical protein: site CGAAGTAGTTGGC, experimental (Minch et al. 2015), PMID 25581030
- Rv1760, diacylglycerol acyltransferase: site GTATTGACGAATTC, experimental (Minch et al. 2015), PMID 25581030
- Rv1895, zinc-binding alcohol dehydrogenase: site CTGACGGAGTGGTTGTCGCCGT, experimental (Minch et al. 2015), PMID 25581030
- Rv0044c, oxidoreductase: site GAACGAGTTCGCCG, experimental (Minch et al. 2015), PMID 25581030
- Rv0161, oxidoreductase: site TATCGTCCGGATTCGGCGAACC, experimental (Minch et al. 2015), PMID 25581030
- ndhA (Rv0392c), NADH dehydrogenase NdhA: experimental (Minch et al. 2015), PMID 25581030
- Rv1945, hypothetical protein: experimental (Minch et al. 2015), PMID 25581030
Operon starting at Rv3567c
  - kshB (Rv3571), 3-ketosteroid-9-alpha-hydroxylase reductase subunit: experimental (Minch et al. 2015), PMID 25581030

Repressed targets (12):
- Rv0183, lysophospholipase: experimental (Minch et al. 2015), PMID 25581030
- PPE9 (Rv0388c): experimental (Minch et al. 2015), PMID 25581030
- mmpS2 (Rv0506), membrane protein MmpS2: site TCCCGTCGACCGACTCGGCGA, experimental (Minch et al. 2015), PMID 25581030
Operon starting at Rv0672
  - mmpS5 (Rv0677c), membrane protein MmpS5: experimental (Minch et al. 2015), PMID 25581030
- pabB (Rv1005c), para-aminobenzoate synthase component I: experimental (Minch et al. 2015), PMID 25581030
Operon starting at Rv1023
  - trcR (Rv1033c), two component transcriptional regulator TrcR: experimental (Minch et al. 2015), PMID 25581030
- purT (Rv0389), phosphoribosylglycinamide formyltransferase PurT: experimental (Minch et al. 2015), PMID 25581030
- Rv0485, transcriptional regulator: experimental (Minch et al. 2015), PMID 25581030
Operon starting at Rv1226c
  - Rv1230c, membrane protein: experimental (Minch et al. 2015), PMID 25581030
- lppW (Rv2905), lipoprotein LppW: site TGTCGCCCGGGTTGA, experimental (Minch et al. 2015), PMID 25581030
Operon starting at Rv3567c
  - hsaA (Rv3570c), flavin-dependent monooxygenase oxygenase subunit HsaA: experimental (Minch et al. 2015), PMID 25581030
Operon starting at Rv3705A
  - Rv3706c, hypothetical protein: site TTGAACGGGTTGACC and TTGAACGGGTTGACC, experimental (Minch et al. 2015), PMID 25581030

Regulator gene: hypothetical protein
